15-methyl-3-hydroxy-hexa-decanoyl-ACP (cpd11542) in ModelSEED biochemistry

formula C28H53N2O9PRS, charge -1, mass 625.0

Formed in:
- NADPH + H+ + 15-methyl-3-oxo-hexa-decanoyl-ACP <=> NADP + 15-methyl-3-hydroxy-hexa-decanoyl-ACP (rxn05405, EC 1.1.1.0)
Consumed in:
- 15-methyl-3-hydroxy-hexa-decanoyl-ACP <=> H2O + 15-methyl-trans-hexa-dec-2-enoyl-ACP (rxn05406, EC 4.2.1.0)